Organism: Mus musculus
Assembly: Heterooctamer

Components:
- Kcnip2 (A-type potassium channel modulatory protein KCNIP2, UniProt Q9JJ69), 4 copies
- Kcnd2 (A-type voltage-gated potassium channel KCND2, UniProt Q9Z0V2), 4 copies

Ligands: K+ (CHEBI:29103); Ca2+ (CHEBI:29108)
Evidence: biological system reconstruction evidence based on orthology evidence used in manual assertion (ECO:0005544)
References: PMID 11747815

Complex: Kv4.2-KChIP2 channel complex
Complex Portal accession: CPX-3261
Also called: Kcnd2-KChIP2 channel complex

Member of the transient outward (A-type), rapidly inactivating voltage-gated potassium channels, also called the D member of the Shal-related voltage-gated potassium channels. A transmembrane channel specific for potassium and sensitive to voltage changes in the cell's membrane potential, composed of alpha and beta subunits. Alpha subunit (Kv4.2), is a potassium voltage-gated channel subfamily D member 2 protein. Beta subunit is an auxiliary, regulatory subunit, called Kv channel-interacting protein 2 (KChIP2) that modulates channels inactivation kinetics and rate of recovery from inactivation in a calcium-dependent manner. During action potentials, the channel plays a crucial role in returning the depolarized cell to a resting state (repolarisation phase). It contributes to the cardiac transient outward current I(TO) in the heart and the somatodendritic A-type current I(SA) in neurons.These currents operate at subthreshold membrane potentials to control the excitability of neurons and cardiac myocytes.

Properties: The Kv4.2-KChIP2 complex is composed of four (alpha) Kv4.2 and four (beta) KChIP2 subunits. The alpha subunit (encoded by the kcnd2 gene) has six membrane spans flanked by intracellular N- and C-terminal domains. The N-terminus of Kv4.2 interacts with the cytosolic KChIP2 subunits. The C-terminus of Kv4.2 is important for the channel gating. The four alpha subunits create a central, membrane spanning, ion conducting pathway. The KChIP2 domain has four EF-hand-like domains and binds calcium ions.

Gene Ontology: calcium ion binding (GO:0005509); action potential (GO:0001508); A-type (transient outward) potassium channel activity (GO:0005250); membrane repolarization (GO:0086009); muscle contraction (GO:0006936); regulation of heart contraction (GO:0008016); Kv4.2-KChIP2 channel complex (GO:0071193); potassium ion binding (GO:0030955)